Mevalonate pathway and stages of isoprenoid synthesis
New Approaches to the Prevention and Treatment of Viral Diseases. Alexander V. Pronin, et al. Arch Immunol Ther Exp (Warsz). 2021;69(1):10. PMC8019082, F1

Mevalonate pathway and stages of isoprenoid synthesis. OPP oxygen-pyrophosphate, HMG-CoA 3-hydroxy-3-methylglutaryl-CoA

Text mining of the figure suggests these Homo sapiens genes: INPP5E
